Regulated entity: TEX14
Type: protein
Organism: Homo sapiens
Identifier: Q8IWB6
Protein name: Inactive serine/threonine-protein kinase TEX14

Curated causal relations that act on it:
CDK1 (Cyclin-dependent kinase 1) up-regulates the activity of TEX14 by phosphorylation.
  Evidence (PMID 22405274; Homo sapiens): Cdk1 phosphorylation of Tex14 is required for the Tex14-Plk1 interaction. While, mutation of individual PBDs in Tex14 partially reduces Cdk1 dependent phosphorylation levels and inhibits the ability of Tex14 to interact with Plk1 and to localize to KTs, mutation of all identified PBDs has a much more significant impact on binding.

CDK1 (Cyclin-dependent kinase 1) destabilizes TEX14 by phosphorylation at Thr727 (SNLNNMStTEEYLIS), Thr728 (NLNNMSTtEEYLISK), Thr618 (EEASSPStGQPSLCS).
  Evidence (PMID 22405274; Homo sapiens, HEK-293 cell): Cdk1 phosphorylation of Tex14 is required for the Tex14-Plk1 interaction

PLK1 (Serine/threonine-protein kinase PLK1) destabilizes TEX14 by phosphorylation at Ser437 (QKAATVKsDIYSFSM).
  Evidence (PMID 22405274; Homo sapiens, testis): We show that phosphorylation of Tex14 by Plk1 during metaphase is required for proteosome dependent degradation of Tex14 and transition from metaphase to anaphase. Phosphorylation of Tex14 Ser431 by Plk1 promotes Tex14 depletion.
  Evidence (PMID 22405274; Homo sapiens): In addition, we demonstrate that phosphorylation of Tex14 by Plk1 during metaphase promotes APC Cdc20 -mediated Tex14 degradation.